A drug

[Properties]
  Formula: C13H17NO
  Exact mass: 203.1310
  Mol weight: 203.28

[Efficacy]
  Antipruritic, Scabicide

[Diseases]
  Scabies

Name of this drug: Crotamiton (JAN/USP/INN)
KEGG drug D01381
Also called: Eurax (TN)

[Classification]
  USP drug classification > Dermatological Agents > Pediculicides/Scabicides > Crotamiton
  Therapeutic category of drugs in Japan > 2  Agents affecting individual organs > 26  Epidermides > 264  Analgesics, anti-itchings, astringents, anti-inflammatory agents > 2649  Others
  Classification of Japanese OTC drugs > Agents for integumentary system > 57 Analgesic, antipruritic, astringent, and anti-inflammatory remedies (incl. gel patches)
  Classification of Japanese OTC drugs > Agents for integumentary system > 58 Ringworm drugs
  Risk category of Japanese OTC drugs > Third-class OTC drugs > Inorganic and organic chemicals > Crotamiton

[Comment]
  Therapeutic category: 2649
  Product: D01381<JP/US>
  Product (mixture): D04801<JP>

[Cross-references]
  CAS: 483-63-6
  PubChem: 7848444
  LigandBox: D01381
  NIKKAJI: J2.055I
